salicylate glucosides biosynthesis II

Organisms with evidence: Ralstonia sp. U2, Arabidopsis thaliana
Source: MetaCyc

Identifier: PWY-6623
Synonyms: salicylate glucosides biosynthesis II,2,5-dihydroxybenzoate 5-O-β-D-glucoside biosynthesis,2,5-dihydroxybenzoic acid 5-O-β-D-glucoside biosynthesis; salicylic acid glucosides biosynthesis II
Pathway class: Salicylate Glycosylation
Expected taxonomic range: Catharanthus roseus; Fagopyrum esculentum; Arabidopsis thaliana

Reaction steps:
1. salicylate + oxygen + NADH + H+ => gentisate + NAD+ + H2O (EC 1.14.13.172; RXN-10446)
   enzyme: salicylate-5-hydroxylase [Ralstonia sp. U2], encoded by nagG (O52379) + nagH (O52380); cofactors: a Rieske [2Fe-2S] iron-sulfur cluster
2. UDP-α-D-glucose + gentisate => 2,5-dihydroxybenzoate 5-O-β-D-glucoside + UDP + H+ (EC 2.4.1.-; RXN-11705)
   enzyme: 2,5-DHBA UDP-glucosyltransferase [Arabidopsis thaliana], encoded by UGT71B1 (At3g21750)

Genes (3): nagG, nagH, UGT71B1
